MNXR171924: reaction in the MetaNetX namespace

Reaction: diphosphate + NADP(+) + AMP + 2,4-dihydroxy 5,6-dimethylbenzaldehyde = H(+) + ATP + NADPH + 5-methylorsellinate
Mass and charge balanced.
Compounds:
- diphosphate (MNXM11; chebi:33019), HO7P2, charge -3, SMILES [H]OP(=O)([O-])OP(=O)([O-])[O-]
- NADP(+) (MNXM5; chebi:58349), C21H25N7O17P3, charge -3, SMILES NC(=O)C1=CC=C[N+]([C@@H]2O[C@H](COP(=O)([O-])OP(=O)([O-])OC[C@H]3O[C@@H](N4C=NC5=C4N=CN=C5N)[C@H](OP(=O)([O-])[O-])[C@@H]3O)[C@@H](O)[C@H]2O)=C1
- AMP (MNXM728294; chebi:456215), C10H12N5O7P, charge -2, SMILES NC1=NC=NC2=C1N=CN2[C@@H]1O[C@H](COP(=O)([O-])[O-])[C@@H](O)[C@H]1O
- 2,4-dihydroxy 5,6-dimethylbenzaldehyde (MNXM748325; chebi:146173), C9H10O3, charge 0, SMILES CC1=C(C)C(C=O)=C(O)C=C1O
- H(+) (MNXM1; mnx:PROTON), H, charge 1, SMILES [H+]
- ATP (MNXM3; chebi:30616), C10H12N5O13P3, charge -4, SMILES NC1=NC=NC2=C1N=CN2[C@@H]1O[C@H](COP(=O)([O-])OP(=O)([O-])OP(=O)([O-])[O-])[C@@H](O)[C@H]1O
- NADPH (MNXM738702; chebi:57783), C21H26N7O17P3, charge -4, SMILES NC(=O)C1=CN([C@@H]2O[C@H](COP(=O)([O-])OP(=O)([O-])OC[C@H]3O[C@@H](N4C=NC5=C4N=CN=C5N)[C@H](OP(=O)([O-])[O-])[C@@H]3O)[C@@H](O)[C@H]2O)C=CC1
- 5-methylorsellinate (MNXM748324; chebi:146172), C9H9O4, charge -1, SMILES CC1=C(C)C(C(=O)[O-])=C(O)C=C1O

The same reaction in each source database:
- Rhea 63060: 5-methylorsellinate + NADPH + ATP + H(+) = 2,4-dihydroxy 5,6-dimethylbenzaldehyde + AMP + diphosphate + NADP(+)
